Curated chemical-gene interactions, Comparative Toxicogenomics Database (part 2 of 18)
Organism: Homo sapiens

- SMTN, SMTNL2, SMUG1, SMURF1, SMURF2, SMYD1, SMYD2, SMYD4, SNAI1, SNAI2, SNAP91, SNAPC2, SNAPC3, SNAPC4, SNAPIN, SNHG15, SNHG16, SNIP1, SNORA67, SNORA71A, SNORD116-5, SNORD116-7, SNPH, SNRNP25, SNRNP27, SNRNP35, SNRPA, SNTB1, SNTB2, SNUPN, SNW1, SNX10, SNX12, SNX13, SNX14, SNX19, SNX21, SNX25, SNX33, SNX7, SNX8, SOBP, SOCS2, SOCS7, SOD2, SORBS1, SORBS2, SORD2P, SORL1, SOS1, SOS2, SOX12, SOX4, SOX5, SOX6, SOX7, SOX9, SP1, SP100, SP110, SP2, SP3, SP4, SP6, SPA17, SPACA9, SPARC, SPARCL1, SPART, SPAST, SPATA1, SPATA13, SPATA2, SPATA20, SPATA7, SPATC1L, SPATS2L, SPDL1, SPDYE3, SPEG, SPEN, SPESP1, SPG7, SPHKAP, SPICE1, SPIN4, SPINDOC, SPINT2, SPIRE1, SPN, SPOCD1, SPOCK1, SPON1, SPOP, SPOUT1, SPP1, SPPL2A, SPPL2B, SPPL3, SPRED2, SPRED3, SPRY1, SPRYD4, SPRYD7, SPSB4, SPTB, SPTLC3, SPTSSA, SPTY2D1, SQOR, SRCAP, SRD5A3, SREBF1, SREBF2, SRGAP1, SRGAP2, SRGAP2B, SRGAP2C, SRI, SRL, SRP14-DT, SRPX2, SRRM1, SRSF1, SRSF11, SSBP2, SSBP3, SSC5D, SSH1, SSH2, SSRP1, SSX2IP, ST3GAL1, ST3GAL2, ST3GAL3, ST3GAL4, ST3GAL5, ST6GAL2, ST6GALNAC3, ST6GALNAC6, ST7, ST7L, ST8SIA2, ST8SIA5, STAB1, STAG3L4, STAM, STAM2, STAMBPL1, STAP2 (PMID 29803840)
- STARD10, STARD4, STARD4-AS1, STARD5, STAT4, STAT5A, STAT6, STAU1, STAU2, STEAP1, STEAP2, STIM1, STIM2, STING1, STK11IP, STK3, STK33, STK36, STK38, STK39, STK4, STK40, STMN1, STMN3, STN1, STOM, STON1-GTF2A1L, STOX2, STRADB, STRBP, STRIP2, STRN, STRN4, STS, STUM, STX10, STX16, STX17, STX2, STX5, STXBP1, STXBP4, STXBP5, STXBP6, STYXL2, SUCLG2, SUFU, SUGP1, SUGP2, SULF1, SULT1A1, SULT1A2, SUMF2, SUMO1, SUN2, SUPT20H, SUPV3L1, SURF4, SUSD1, SUSD4, SUSD6, SV2A, SV2C, SVEP1, SVIL, SVIL-AS1, SWT1, SYAP1, SYCP3, SYDE1, SYDE2, SYMPK, SYNDIG1, SYNE2, SYNE3, SYNGR1, SYNGR3, SYNJ1, SYNPO, SYNPO2, SYNRG, SYPL2, SYS1, SYT7, SYT9, SYTL3, SYVN1, SZT2, TAB1, TAB3, TAC1, TACC2, TADA2A, TADA3, TAF1C, TAF2, TAF3, TAF4, TAF5L, TAF6L, TAF8, TAF9, TAF9B, TAGLN, TAGLN2, TAMM41, TANGO6, TANK, TAOK2, TAP2, TAPBP, TAPBPL, TARBP2, TASOR2, TATDN3, TBC1D10A, TBC1D10B, TBC1D13, TBC1D16, TBC1D17, TBC1D23, TBC1D25, TBC1D31, TBC1D7, TBC1D9, TBCA, TBCC, TBCD, TBCEL, TBCK, TBL1X, TBL1XR1, TBP, FYRD1, TBX18, TBX5, TBXA2R, TCAF1, TCAIM, TCEA2, TCEAL9, TCEANC2, TCERG1, TCF12, TCF21, TCIM, TCIRG1, TCN2, TCP11L1, TCP11L2 (PMID 29803840)
- TCTN1, TCTN2, TDP2, TDRD3, TEAD4, TECPR1, TECR, TECRL, TEF, TEK, TEKT4P2, TENM2, TENM3, TENM4, TENT4A, TEP1, TERF1, TERF2, TERF2IP, TES, TESC, TESK1, TET1, TET2, TEX261, TFB1M, TFB2M, TFCP2, TFE3, TFPI, TFPI2, TFPT, TFRC, TGFB1I1, TGFBR3, TGIF2-RAB5IF, TGOLN2, THAP1, THAP11, THAP12, THAP4, THAP5, THAP6, THAP9-AS1, THBD, THEM4, THEMIS2, THOC2, THRA, THRB, THSD4, THUMPD3, THY1, TIAM1, TIAM2, TIE1, TIGD2, TIMM10B, TIMM44, TIMM50, TIMM9, TIMP2, TIMP3, TINF2, TJAP1, TJP1, TK2, TKFC, TLCD3A, TLCD4, TLE1, TLE2, TLE3, TLE5, TLK2, TLN2, TLNRD1, TLR3, TM2D3, TM9SF2, TM9SF4, TMBIM1, TMBIM4, TMBIM6, TMCC2, TMCO1, TMCO4, TMCO6, TMED4, TMED7-TICAM2, TMED8, TMEM106A, TMEM106B, TMEM106C, TMEM109, TMEM116, TMEM119, TMEM120B, TMEM127, TMEM131, TMEM132A, TMEM143, TMEM144, TMEM14B, TMEM154, TMEM158, TMEM164, TMEM165, TMEM167A, TMEM167B, TMEM178B, TMEM182, TMEM183A, TMEM184B, TMEM185B, TMEM192, TMEM200C, TMEM201, TMEM203, TMEM219, TMEM231, TMEM234, TMEM237, TMEM242, TMEM25, TMEM259, TMEM268, TMEM273, TMEM38B, TMEM39A, TMEM41A, TMEM45A, TMEM47, TMEM50A, TMEM51, TMEM52B, TMEM53, TMEM54, TMEM60, TMEM63A, TMEM64, TMEM69, TMEM71, TMEM80, TMEM87A, TMEM87B, TMEM88, TMEM8B, TMEM94, TMEM97 (PMID 29803840)
- TMOD1, TMOD3, TMPO, TMPPE, TMPRSS2, TMT1A, TMTC2, TMX1, TMX2, TMX4, TNC, TNF, TNFAIP2, TNFAIP3, TNFAIP6, TIPE3, TNFRSF11B, TNFRSF1B, TNFRSF21, TNFRSF9, TNFSF10, TNFSF13B, TNIP1, TNIP2, TNKS, TNNI3K, TNPO3, TNRC18, TNRC6C, TNS1, TNS2, TNXB, TOB2, TOGARAM1, TOM1L1, TOMM40, TOR1A, TOR1AIP1, TOX4, TP53BP1, TP53I13, TPBG, TPI1, TPK1, TPM3, TPO, TPPP, TPR, TPRA1, TPX2, TRAF1, TRAF6, TRAFD1, TRAK2, TRAM1, TRAM2, TRAM2-AS1, TRANK1, TRAP1, TRAPPC1, TRAPPC14, TRAPPC4, TRAPPC9, TRDMT1, TRDN, TRERF1, TRIB1, TRIB2, TRIM14, TRIM21, TRIM22, TRIM23, TRIM24, TRIM25, TRIM34, TRIM38, TRIM39-RPP21, TRIM41, TRIM44, TRIM52, TRIM52-AS1, TRIM54, TRIM56, TRIM62, TRIM68, TRIM69, TRIM8, TRIP10, TRIP6, TRIQK, TRIR, TRIT1, TRMO, TRMT10C, TRMT1L, TRMT2A, TRMT2B, TRMT5, TRMT9B, TRO, TROAP, TRPC3, TRPC4, TRPM4, TRPM7, TRPV2, TSC1, TSC2, TSC22D1, TSC22D2, TSC22D4, TSEN15, TSG101, TSHZ1, TSHZ2, TSLP, TSPAN14, TSPAN17, TSPAN4, TSPOAP1, TSPYL2, TSPYL5, TSR2, TSTD2, TTC13, TTC14, TTC17, TTC19, TTC23, TTC27, TTC28, TTC3, TTC38, TTC39B, TTC7A, TTC8, TTC9, TTF2, TTI1, TTL, TTLL1, TTLL11, TTLL3, TTLL4, TTLL5, TTLL7, TTN, TTYH2, TUBA1A, TUBA1C (PMID 29803840)
- TUBA4A, TUBA8, TUBB, TUBE1, TUBG2, TUBGCP4, TUFT1, TUG1, TUT4, TWF2, TWIST2, TXLNA, TXLNB, TXLNG, TXLNGY, TXNL4B, TYRP1, TYSND1, TYW2, TYW3, U2AF1L4, UAP1, UBA1, UBA6-DT, UBA7, UBAC2, UBALD2, UBAP2L, UBE2A, UBE2C, UBE2D1, UBE2D2, UBE2D3, UBE2D4, UBE2E1, UBE2E2, UBE2G1, UBE2I, UBE2K, UBE2L3, UBE2L6, UBE2O, UBE2Q1, UBE2Q2, UBE2S, UBE2T, UBE2V2, UBE2Z, UBE3A, UBE4B, UBL4A, UBLCP1, UBQLN2, UBR1, UBXN6, UCK1, UCKL1, UGGT2, UIMC1, ULK4, UMAD1, UNC13A, UNC13D, UNC5C, UNC5CL, UNC5D, UNG, UPF2, UPF3A, UPK1B, UPRT, UQCC1, UQCC5, UQCRC2, URB1, URGCP, USE1, USF1, USH2A, USP12, USP14, USP18, USP2, USP21, USP30, USP31, USP34, USP41P, USP42, USP45, USP54, USP6, USP6NL, USP8, USP9Y, USPL1, UST, UTP14A, UTP14C, UTP23, UTP25, UVRAG, UXS1, VAC14, VAMP2, VAMP5, VAMP7, VANGL1, VANGL2, VAPB, VASP, VAT1L, VAV2, VCAM1, VCAN, VCAN-AS1, VCF1, VCF2, VDAC3, VDR, VEGFC, VEPH1, VEZF1, VEZT, VGLL4, VIP, VIPAS39, VKORC1, VLDLR, VMA12, VPS13B, VPS16, VPS28, VPS33A, VPS35, VPS36, VPS37C, VPS45, VPS4A, VPS4B, VPS51, VPS54, VPS72, VPS9D1, VRK2, VRK3, VSIR, VSNL1, VSTM2L, VSTM4 (PMID 29803840)
- VTA1, VTI1A, VTN, VWA1, VWA7, VWA8, VWC2, VWF, WAC, WARS1, WARS2, WASF1, WASF3, WASH5P, WASHC3, WASHC5, WASL, WBP4, WDCP, WDFY1, WDFY3, WDR19, WDR25, WDR26, WDR33, WDR36, WDR47, WDR48, WDR5, WDR55, WDR62, WDR70, WDR73, WDR75, WDR76, WDR77, WDR81, WHAMM, WIPF2, WIZ, WNK1, WNT11, WNT2, WNT5A, WWC1, WWC3, XIRP1, XIRP2, XIST, XPNPEP3, XPO4, XRCC1, XRCC5, XRN1, XRRA1, XYLT2, YAF2, YAP1, YDJC, YIF1A, YIPF2, YIPF3, YIPF6, YJU2, YLPM1, YWHAB, YWHAE, YY1AP1, ZBED1, ZBED4, ZBED5, ZBED5-AS1, ZBTB10, ZBTB16, ZBTB20, ZBTB21, ZBTB25, ZBTB26, ZBTB33, ZBTB34, ZBTB38, ZBTB39, ZBTB40, ZBTB45, ZBTB46, ZBTB5, ZBTB6, ZBTB7A, ZBTB7B, ZBTB7C, TSLIG1, ZC2HC1A, ZC2HC1C, ZC3H10, ZC3H11B, ZC3H12A, ZC3H12C, ZC3H14, ZC3H15, ZC3H18, ZC3H6, ZC3H7A, ZC3H7B, ZC3HAV1, ZC3HC1, ZC4H2, ZCCHC2, ZCCHC3, ZCCHC4, ZCCHC7, ZCCHC9, ZCWPW2, ZDHHC14, ZDHHC16, ZDHHC18, ZDHHC2, ZDHHC20, ZDHHC21, ZDHHC24, ZDHHC3, ZDHHC5, ZDHHC6, ZDHHC8, ZEB1, ZEB2, ZFAND2A, ZFAT, ZFC3H1, ZFHX3, ZFHX4, ZFP1, ZFP3, ZFP36, ZFP36L1, ZFP62, ZFP64, ZFP82, ZFP90, ZFP91, ZFPM1, ZFPM2, ZFTA, ZFYVE1, ZFYVE16, ZFYVE26, ZFYVE27, ZFYVE9, ZGRF1, ZHX3, ZKSCAN5 (PMID 29803840)
- ZMAT2, ZMYM1, ZMYND8, ZNF10, ZNF100, ZNF106, ZNF117, ZNF12, ZBTB35, ZNF134, ZNF138, ZNF140, ZNF141, ZNF142, ZNF143, ZNF146, ZNF148, ZNF160, ZNF174, ZNF18, ZNF189, ZNF19, ZNF195, ZNF2, ZNF200, ZNF202, ZNF205, ZNF207, ZNF217, ZNF219, ZNF227, ZNF22-AS1, ZNF234, ZNF24, ZNF25, ZNF251, ZNF253, ZNF254, ZNF264, ZNF271P, ZNF275, ZNF28, ZNF280C, ZNF280D, ZNF282, ZNF286A, ZNF302, ZNF304, ZNF316, ZNF317, ZNF320, ZNF322, ZNF329, ZNF333, ZNF350, ZNF354A, ZNF354B, ZNF354C, ZNF37BP, ZNF382, ZNF383, ZNF384, ZNF385D, ZNF394, ZNF397, ZNF398, ZNF408, ZNF41, ZNF415, ZNF426, ZNF43, ZNF431, ZNF432, ZNF436, ZNF438, ZNF442, ZNF449, ZNF45, ZNF462, ZNF469, ZNF471, ZNF473, ZNF484, ZNF486, ZNF493, ZNF503, ZNF506, ZNF507, ZNF510, ZNF512, ZNF513, ZNF516, ZNF518B, ZNF521, ZNF526, ZNF528, ZNF528-AS1, ZNF529, ZNF532, ZNF542P, ZNF548, ZNF549, ZNF552, ZNF555, ZNF557, ZNF562, ZNF570, ZNF574, ZNF580, ZNF583, ZNF584, ZNF585A, ZNF585B, ZNF595, ZNF597, ZNF598, ZNF600, ZNF605, ZNF606, ZNF609, ZNF611, ZNF614, ZNF621, ZNF623, ZNF626, ZNF639, ZNF646, ZNF649, ZNF652, ZNF654, ZNF660, ZNF664, ZNF667-AS1, ZNF668, ZNF672, ZNF675, ZNF677, ZNF680, ZNF687, ZNF689, ZNF69, ZNF691, ZNF692, ZNF697, ZNF70, ZNF703, ZNF704, ZNF708, ZNF71, ZNF710 (PMID 29803840)
- ZNF736, ZNF737, ZNF738, ZNF74, ZNF746, ZNF747, ZNF75D, ZNF761, ZNF765, ZNF766, ZNF767P, ZNF768, ZNF77, ZNF771, ZNF776, ZNF777, ZNF780B, ZNF784, ZNF787, ZNF79, ZNF791, ZNF8, ZNF800, ZNF805, ZNF808, ZNF814, ZNF827, ZNF839, ZNF84, ZNF844, ZNF91, ZNF92, ZNF93, ZNFX1, ZNHIT6, ZPLD1, ZSCAN2, ZSCAN20, ZSCAN25, ZSCAN26, ZSCAN30, ZSWIM1, ZSWIM3, ZSWIM4, ZSWIM5, ZSWIM6, ZSWIM8, ZW10, ZXDB, ZYG11B (PMID 29803840)
- ACTN3, ALDOC, ARHGAP11A, ASF1B, BBOX1, BLM, BRIP1, C11orf21, CALN1, CCNB2, CDC25C, CDC45, CDC6, CDCA2, CDCA5, CDCA8, CDKN3, CENPE, CENPK, CENPM, CEP55, CIT, CKAP2L, CLSPN, COL11A2, COL9A1, DAND5, DLK1, ESCO2, FAM111B, FANCD2, FITM1, FOXM1, FSTL5, GJD2, GTSE1, H1-5, H2AC12, H2AC13, H2BC10, H3C2, H3C7, HJURP, HOPX, HRK, IGFBP5, IGSF9, IQGAP3, ITGA10, KIF14, KIF18A, KIF23, KIF2C, KIF4A, KIFC1, LEFTY2, MCM10, MELK, MFAP4, MYBL2, NCAPG, NDC80, NUF2, PBK, PLCG2, PLK4, POLQ, RAD51AP1, SEC14L5, SHD, SLC5A12, SULT1E1 (PMID 30031762)
- MIR103A2, MIR106B, MIR1202, MIR1226, MIR125B2, MIR1275, MIR1303, MIR15B, MIR193A, MIR193B, MIR210, MIR224, MIR25, MIR3135B, MIR3141, MIR3162, MIR3200, MIR374B, MIR378H, MIR3911, MIR4298, MIR4521, MIR4667, MIR4669, MIR4688, MIR4732, MIR4750, MIR483, MIR574, MIR584, MIR636, MIR675, MIR744, MIR760, MIR885, MIRLET7B, MIRLET7C, SNORD115-32 (PMID 26842497)
- ADAMTS5, ASAP1, AZGP1, B4GALT1, CAPN6, CLDN1, CRISP2, CXCL6, DGKI, DKK2, DSPP, ERAP1, FOLR1, HCRTR1, HLA-DQB1, JAG2, KCNJ13, KCNJ16, LY75, METAP2, MLLT3, MSH6, NDUFB7, NMBR, OR2F1, PPARD, REL, RGS13, SEC22B, TTPA, UGCG, UGT2B4, ZNF22 (PMID 16404146)
- ACTA1, ANK2, ATP1A2, CACNA1G, CACNA2D2, CAVIN4, CKM, CORIN, DMD, ERBB3, HRC, IRX4, JAK2, KCNH2, KCNQ1, LDB3, MYH6, MYH7, MYOM2, NRAP, PPP1R3A, PRDM16, PYGM, RYR2, SCN2B, SCN5A, TNNT1 (PMID 26537877)
- ARG2, ASPH, ATP1B4, CALM1, CASQ2, COX6A2, DES, EDNRA, FHL2, GJA5, IGFBP3, KCNK3, KCNN2, MB, MYL2, MYL3, PGAM2, POSTN, SLC8A1, STC1, TCAP, TNNI3, UCP2 (PMID 28940058)
- BARD1, CDC25A, CHEK2, CRY1, EXO1, FANCA, FANCG, OGG1, PARP1, PMS1, PRKDC, RAD18, RAD21, RAD51B, RBBP8, REV1, RPA1, SMC1A, TOPBP1, XRCC2, XRCC3 (PMID 36634904)
- AURKA, CCNA2, CCNB1, CDK1, COL12A1, ITGB4, KLF6, MKI67, PLK1, PTGS2, PTTG1, SQLE, TOP2A (PMID 15205334)
- BNIP3, CA9, HILPDA, LOX, LOXL2, LOXL4, SLC2A1 (PMID 22908232)
- ADAM19, AHCY, TP53, UPP1, UQCRH, VOPP1 (PMID 18510171)
- BID, BIK, GDF15, SERPINE1, TNFRSF25 (PMID 16705698)
- BMP4, ESR2, FSHR, WNT3 (PMID 23956100)
- BRCA1, BRCA2, EP300, RAD51 (PMID 10344722)
- BAK1, CASP8, GADD45A (PMID 30581319)
- BAX, GULP1, LMNB1 (PMID 16001973)
- BCL2L12, CASP9, FAS (PMID 17404015)
- BIRC3, CXCL8, NFKBIA (PMID 15899819)
- EXT1, L1CAM, RECQL (PMID 38447685)
- BIRC5, XIAP (PMID 11911975)
- BRAF, CDKN1A (PMID 38423379)
- E2F1, SFN (PMID 24816189)
- MAPK1, TXNIP (PMID 24885895)
- MAPK8, MTOR (PMID 34719826)
- AKR7A2 (PMID 30817976)
- ATF4 (PMID 16298333)
- ATM (PMID 22832221)
- BCL2 (PMID 12505058)
- BCL2L1 (PMID 19746155)
- CHEK1 (PMID 16036217)
- FOS (PMID 26320837)
- HK2 (PMID 16595493)
- MEN1 (PMID 22615588)
- MIR7-1 (PMID 34648132)
- MMP2 (PMID 33507000)
- MYC (PMID 11585056)
- NFKB1 (PMID 26969377)
- PROCR (PMID 17172434)
- SCNN1G (PMID 15564131)
- TERT (PMID 16077987)
- TFAM (PMID 26781513)
- TFF1 (PMID 16579640)
- THBS1 (PMID 16962673)
- VEGFA (PMID 17498666)

The compound results in increased expression of mRNA:
- AAMP, ABCF3, ABHD16A, ACHE, ACIN1, ACLY, ACTG1, ACTN1, ACTN2, ACTN4, ACTR10, ADAMTS12, ADAMTS19, ADAMTS7, ADAMTS8, ADIRF, ADM, AEN, AFG3L2, AGBL5, AGT, AHCY, AHNAK, AIFM1, AIMP2, AIP, AK6, AKAP12, AKIP1, AKR1B1, AKR1B10, ALDH7A1, ALKBH4, AMZ1, ANAPC11, ANGPTL4, ANK3, ANKH, ANKRD1, ANKRD10, ANXA2, ANXA4, ANXA6, AOPEP, APBB1, APLP1, APLP2, APMAP, APOBEC2, APOC1, APRT, AQP1, ARFIP2, ARG2, ARHGDIA, ARHGEF28, ARL2, ARLN, ARMCX2, ARPC4, ASB7, ASTN2, ASXL1, ATOX1, ATP1A1, ATP5F1C, ATP5F1E, ATP5MC1, ATP5MC2, ATP5MC3, ATP5ME, ATP5MF, ATP5MG, ATP5MJ, ATP5MK, ATP5PB, ATP5PO, MT-ATP6, ATP6AP1, ATP6AP2, ATP6V0D1, ATP6V1D, ATP6V1E1, ATP6V1F, ATP6V1G1, ATP6V1G2-DDX39B, ATXN7L3B, AURKAIP1, AXL, AZIN1, B3GAT3, B4GALT7, BABAM1, BAG3, BAK1, BAMBI, BANF1, BBLN, BCAP31, BCYRN1, BEX1, BEX3, BEX4, BGN, BIK, BIN1, BIN3, BIVM, BLCAP, BLVRB, BMP1, BNIP3, BOLA2, BOLA2B, BORCS7, BRD7, BRI3, BSG, BTBD6, BTF3, BTG1, BUD31, BZW1, C12orf57, C17orf58, C1orf198, C1QBP, C2orf76, C6orf120, C6orf89, C7orf57, CADM1, CALM3, CALR, CAPN10-DT, CAPN12, CAPZA2, CAPZB, CARD16, CAT, CAV2, CAVIN1, CCDC126, CCDC3, CCDC71, CCND1, CCNQ, CCT3, CCT4, CCT5 (PMID 29803840)
- CCT8, CD248, CD27-AS1, CD320, CD46, CD63, CD68, CD81, CD9, CD99, CDC123, CDC37, CDH3, CDH8, CDIP1, CDV3, CEMIP, CEMIP2, CFAP20, CFAP36, CFL1, CHMP2A, CHMP7, CHPF, CHPF2, CHTF8, CIAO2A, CIAO2B, CIDECP1, CIRBP, CITED4, CLCF1, CLK1, CLTB, CLTC, CNN1, CNN2, CNPY3, COA3, COA8, COG4, COL4A6, COMMD1, COMMD6, COMTD1, COPS9, COQ9, COX14, COX17, COX20, COX6A1, COX6B1, COX6C, COX7A2L, COX7B, COX7C, COX8A, CPE, CPSF2, CPT1A, CPVL, CREM, CRKL, CRLF1, CRYZ, CSKMT, CSNK1A1, CSNK2B, CSRP1, CSRP2, CSRP3, CST3, CTDNEP1, CTDSP2, CTNNA1, CTNNB1, CTSD, CTSL, CTSZ, CTTN, CUL5, CUL7, CUX2, CWC15, CXADR, CYB5A, CYFIP1, CYFIP2, CYTOR, DAD1, DAGLB, DCTN2, DCUN1D5, DDOST, DDR1, DDX31, DDX39A, DDX46, DDX50, DENND4A, DEXI, DGCR6, DHRS7, DHTKD1, DHX33, DIO2, DKK3, DMAC1, DNAJB11, DNAJC3, DNAJC9, DNPH1, DPCD, DPM1, DPM3, DPYSL4, DRG2, DSP, DSTN, DUSP14, DUSP19, DUXAP8, DYNC1H1, DYNC1I2, DYNC1LI1, EBLN3P, EBP, ECHS1, ECI1, ECM1, EDF1, EEF1A1, EEF1D, EEF1G, EEF2, EFNB1, EHD3, EI24, EID1, EIF1, EIF2AK4, EIF3A, EIF3C, EIF3CL, EIF3D, EIF3H, EIF4A1, EIF4A2, EIF4B, EIF4E2 (PMID 29803840)
- EIF4H, EIF5, EIF5A, ELOA, ELOB, ELOC, EMC8, EMILIN2, EML2, ENC1, ENG, ENO3, EP400P1, EPPK1, EPS8L2, ERBB2, ERP29, ESD, ESM1, ESS2, ESYT1, ESYT2, ETS2, ETV5, EXOC2, EZR, FABP5, FAM162A, FAM168B, FAM174B, FAM219A, FAM32A, FAM50A, RUMY1, FAM91A1, FAT1, FAT3, FBN2, FBXO17, FBXO22, FBXO30, FBXO32, FBXO44, FDPS, FERMT1, FEZ2, FKBP4, FLNB, FLNC, FMNL2, FREM1, FSCN1, FTH1, FTL, FTSJ1, FUNDC1, FXR1, FZD2, FZD6, GABARAPL1, GADD45GIP1, GALK1, GALNT5, GAPDH, GAS5, GATD3, GBE1, GET1, GHITM, GLE1, GLIS2, GNAI3, GNG10, GNG11, GNRHR2, GOLGA8A, GOLGA8B, GOLGB1, GON7, GPCPD1, GPKOW, GPN2, GPS1, GPX4, GRN, GSN, GTF2A2, GTF2B, GTF2IRD2B, H1-0, H1-10, H1-2, H1-4, H2AC18, H2AC19, H2AC20, H2AC6, H2AC8, H2BC12L, H2BC21, H2BC8, H3-3A, H3-3B, H3C10, H3C6, H3C7, H4C11, H4C14, H4C15, H4C16, H4C3, H4C6, H4C8, HABP4, HACD1, HACL1, HARS1, HAX1, HCFC1R1, HEPH, HES4, HEXIM1, HHIP, HIGD2A, HIKESHI, HINT1, HINT2, HIP1R, HK2, HLA-C, HMGN1, HMGN3, HNRNPA1, HNRNPDL, HNRNPF, HNRNPH2, HOOK1, HOOK2, HSPA1L, HSPA4, HTATSF1, HTRA2, HYOU1, IARS2, ICAM4, ID1, ID2, IDH2, IDS, IFFO1 (PMID 29803840)
- IFI27L2, IFI44, IFT172, IFT43, IFT74, IGF2R, IGFBP1, IGFBP4, IGFBP5, IGFBP6, IGFBP7, IK, ILK, IMPDH2, INO80B-WBP1, IPO4, IRAK1, IRF2BP2, ISG15, ISLR2, IST1, ISY1, ISYNA1, ITGA10, ITGB1, ITGB5, ITM2C, ITPA, JAG1, JKAMP, JPT1, JTB, JUP, KANSL2, KAZALD1, KCNE4, KCNJ8, KCNS2, KCTD10, KDM4A, KDM5B, KDM6B, KEAP1, KHK, KIAA1191, KIF5C, KIFAP3, KLHDC3, KLHDC4, KLHDC8B, KLHL2, KLHL26, KPNA5, KRABD2, KRABD3, KRT18, KRT8, KXD1, LAMA4, LAMA5, LAMB1, LAMTOR1, LAMTOR2, LATS2, LCA5, LDB1, LDHB, LEO1, LGALS3, LIN7B, LINC00881, LINC01347, LIPT1, LMAN1, LOX, LRATD2, LRP1, LRP11, LRPPRC, LRRC10, LRRC38, LRRC47, LRRC49, LRRC59, LRRFIP1, LSM4, LSMEM2, LTA4H, LTAP1, LUC7L3, LY6G5B, LYPD1, LYPLA2, LYSET, MACF1, MACROH2A1, MAGED2, MAGEH1, MAGI1, MAL, MALAT1, MALT1, MAN2C1, MANF, MAP1LC3B, MAP3K12, MAP3K4, MAP4K4, MARK4, MASP1, MATR3, MCL1, MCRIP1, MCRIP2, MDH2, MDK, MDN1, MDP1, MEA1, MED11, MEDAG, MGP, MIB1, MICALL2, MKRN1, MMP11, MMP15, MOAP1, MORF4L1, MPC2, MPG, MPPE1, MRFAP1, MRFAP1L1, MRPL39, MRPL51, MRPL55, MRPS24, MRPS31, MRPS34, MRPS35, MRTFA, MTARC1, MTCH1, MTERF3, MTHFD1L, MTLN, MTPN, MTRES1, MUL1 (PMID 29803840)
- MUSTN1, MXRA8, MYDGF, MYH9, MYL12B, MYL6, MYL7, MYLIP, MYO18B, MYO1B, NAA38, NAGLU, NANS, NAP1L1, NARS2, NAT9, NATD1, NAV1, NAXE, NBEAL1, NBR1, NUCLEOLIN, MT-ND1, MT-ND2, MT-ND4, NDN, NDUFA1, NDUFA10, NDUFA11, NDUFA12, NDUFA8, NDUFAB1, NDUFAF3, NDUFAF8, NDUFB10, NDUFB11, NDUFB3, NDUFB6, NDUFB8, NDUFB9, NDUFC1, NDUFC2, NDUFS2, NDUFV2, NEIL1, NEU1, NEURL2, NFU1, NFX1, NHP2, NISCH, NIT2, NLRP1, NLRX1, NMD3, NME1-NME2, NMNAT3, NOL10, NOL12, NOL7, NORAD, NPLOC4, NPPA, NPPB, NSG1, NUDT16L1, NUDT22, NUPR1, OCIAD1, ODC1, OLFML2A, OSER1-DT, OXCT1, P3H3, PABPC1, PABPC5-AS1, PACSIN3, PAK1IP1, PAM, PAN2, PARP1, PCDH9, PCNA, PCNT, PCOLCE, PDAP1, PDE12, PDE4A, PDGFA, PDIA6, PDRG1, PEBP1, PELO, PERP, PFDN5, PFKM, PFKP, PGK1, PGM1, PHC2, PHKG2, PHLDA3, PHPT1, PIGBOS1, PIM1, PLA2G15, PLA2G6, PLAAT1, PLBD2, PLD3, PLEKHO1, PLK3, PLOD1, PLXNA2, PLXNB2, PNISR, PNMA1, PNPLA4, PNRC2, POLG, POLG2, POLR1C, POLR1H, POLR2J, POLR2L, POLR2M, POLR3F, POMP, POSTN, POTEE, PPIA, PPIB, PPIC, PPIE, PPIG, PPOX, PPP1CA, PPP1CB, PPP1R12A, PPP1R14B, PPP1R14C, PPP1R15B, PPP1R2, PPP1R35, PPP2R1A, PPP4R3B, PQBP1, PRAME, PRDX1, PRDX4 (PMID 29803840)
- PRDX5, PRDX6, PRELID1, PRKAG2, PRKY, PRPF40B, PRSS23, PRXL2A, PSAP, PSD, PSENEN, PSKH1, PSMA7, PSMB1, PSMB3, PSMB5, PSMB6, PSMB7, PSMC2, PSMC3, PSMC5, PSMD13, PSMD4, PSMF1, PSMG3, PTAR1, PTGER3, PTGES3L-AARSD1, PTMA, PTP4A3, PTPA, PUF60, PURPL, PYGB, PYURF, QTRT1, RAB11A, RAB3GAP1, RABAC1, RACK1, RAE1, RAF1, RALY, RAMP1, RARS1, RASD1, RASL11B, RBBP4, RBM19, RBM4, RBM5, RBP1, RCAN1, REEP4, RELL1, RETSAT, REXO2, RGL2, RGPD5, RGPD6, RHBDD2, RHEB, RHOC, RHOD, RILPL2, RIN2, RMRP, RN7SK, RN7SL1, RN7SL2, RN7SL3, RNA5-8SN1, RNA5-8SN2, RNA5-8SN3, RNASEH1-DT, RNASEK, RNF11, RNF114, RNF40, RNF6, RNF7, RNFT1, RNH1, RNMT, RNU1-1, RNU1-2, RNU12, RNU1-3, RNU1-4, RNU4-1, RNU4-2, RNU4ATAC, RNU5A-1, RNU5B-1, RNU6-9, RNVU1-18, RNVU1-7, RNY3, RNY4, ROMO1, RPN2, RPP25L, RPPH1, RPS19BP1, RPUSD2, RRAGA, RRAGB, RRBP1, RRP36, RSAD1, RSRP1, RTF2, RTL5, RUVBL1, S100A13, S100A4, S100A6, SAC3D1, SAFB2, SARAF, SARS1, SAT2, SBDS, SCARNA10, SCARNA12, SCARNA13, SCARNA16, SCARNA20, SCARNA21, SCARNA5, SCARNA6, SCARNA7, SCARNA9, SCCPDH, SCD, SCHIP1, SCPEP1, SDHA, SDHAF2, SEC16A, SEC23A, SEC62, SECTM1, SELENOH, SELENOK, SELENOP, SELENOW, SERF2, SERINC1, SERPINB1 (PMID 29803840)
- SERPINI1, SESN2, SF3B2, SF3B5, SF3B6, SH3BGRL, SHARPIN, SIDT2, SIL1, SLC12A4, SLC12A9, SLC16A1, SLC16A10, SLC19A2, SLC25A1, SLC25A11, SLC25A26, SLC25A3, SLC25A4, SLC25A5, SLC39A10, SLC40A1, SLC6A8, SLC7A6, SLITRK4, SMARCB1, SMC5, SMIM19, TZMP1, SMIM29, SMYD3, SND1, SNHG1, SNHG3, SNHG6, SNHG9, SNORA10, SNORA10B, SNORA13, SNORA14B, SNORA16A, SNORA17A, SNORA17B, SNORA20, SNORA21, SNORA23, SNORA26, SNORA27, SNORA2A, SNORA2B, SNORA2C, SNORA31, SNORA31B, SNORA35B, SNORA3A, SNORA3B, SNORA48, SNORA50C, SNORA51, SNORA55, SNORA57, SNORA59A, SNORA59B, SNORA5A, SNORA61, SNORA63, SNORA64, SNORA65, SNORA70, SNORA71B, SNORA72, SNORA73A, SNORA73B, SNORA74B, SNORA7A, SNORA7B, SNORA8, SNORA80A, SNORA80E, SNORA84, SNORA9, SNORD10, SNORD117, SNORD118, SNORD13, SNORD15A, SNORD15B, SNORD17, SNORD21, SNORD22, SNORD27, SNORD3A, SNORD3B-1, SNORD3B-2, SNORD3C, SNORD3D, SNORD89, SNORD9, SNORD97, SNRPD3, SNTA1, SNURF, SPAG7, SPG21, SPHK1, SPIN2B, SPRED1, SPTAN1, SPTBN1, SQSTM1, SRA1, SRD5A1, SRP54, SRSF8, SSBP1, SSR1, SSU72, ST13, STBD1, SUB1, SULF2, SUN1, SURF1, SUSD2, SWAP70, SWI5, SYNCRIP, SYNGR2, SYS1-DBNDD2, TALDO1, TARS1, TAX1BP1, TAX1BP3, TBX2, TCEAL3, TCEAL4, TCEAL8, TENT5A, THBS2, THOC3, TIGAR, TIMM13, TIMM17B, TIMM8B, TIMMDC1, TK1, TKT, TLN1, TMED3, TMED9 (PMID 29803840)
- TMEM147, TMEM14C, TMEM175, TMEM176B, TMEM179B, TMEM208, TMEM250, TMEM256, TMEM59, TMEM63B, TMEM70, TMEM9, TMSB10, TMSB4X, TMTC1, TNFRSF10C, TNFRSF10D, TNFRSF12A, TNFRSF14, TNFRSF1A, TNNC1, TNNI1, TOB1, TOMM20, TOMM5, TOMM7, TPM2, TPT1, TRAK1, TRIAP1, TRIM27, TRIM63, TRMT1, TRMT10A, TRMT112, TRMU, TSEN54, TSPAN11, TSPAN3, TSPO, TSR1, TSR3, TSSC4, TTC12, TUBB2A, TUBB4B, TUBB6, TUBG1, TUFM, TWIST1, TXN, TXN2, UACA, UBASH3B, UBB, UBE2N, UBL5, UBR3, UBTF, UBXN1, UBXN7, UFD1, ULK4P3, UNC45B, UPP1, UQCC2, UQCC4, UQCR10, UQCR11, UQCRC1, UQCRFS1, UQCRH, UQCRQ, URGCP-MRPS24, USP11, USP7, VBP1, VCL, VMP1, VPS29, VSTM2L, WDR41, WDR45B, WDR83OS, WDR90, WSB1, XRCC6, XRN2, YBX1, YIPF5, YWHAQ, ZBTB2, ZCCHC14, ZFAND5, ZFYVE21, ZMAT5, ZNF266, ZNF32, ZNF608, ZNF785, ZNF792, ZNG1C, ZSCAN31 (PMID 29803840)
- ACER2, ADAM12, ADAMTS17, ADCY8, ADGRG6, ADGRV1, AHNAK2, AMOTL1, ANXA1, AQP3, AREG, ARL4C, ARMC9, CABYR, CALB2, CARNS1, CATSPERG, CCDC148, CCL3L1, CCNA1, CDCP1, CDKN2B, CHODL, CLCN5, CLDN1, COL2A1, CRTAC1, CSMD2, DCLK1, DHRS3, DLGAP1-AS2, DNAI3, DOCK8, DRAM1, DUSP6, E2F7, EFEMP1, EGFR, ENDOD1, EPHA3, EPHB6, ETV4, OTULINL, FAM230B, FAM230C, FBLN2, FCRLA, FGFR2, FLG, GAL, GAL3ST4, GAP43, GDF6, GDNF, GPR50, GRIA1, HAP1, HAPLN3, HAS2, HERC5, HES6, HS3ST4, ICAM1, INSYN2A, IRX6, ITGA1, ITGA2, KCNJ2-AS1, KCTD12, KIT, KITLG, KLLN, LACC1, LAMA1, LCN9, LIMS3, LINC01164, LOXL4, LRATD1, LUCAT1, MAF, MAFB, MAMLD1, MAP2, MAP3K7CL, MAPK13, MCOLN3, MDGA1, MELTF, MUC19, MXRA5, MYH11, MYO10, MYO1E, NADSYN1, NAV3, NECAB2, NGFR, NRP2, NRXN3, NTN1, NTRK2, NTRK3, OLFM2, OTOGL, PHLDA1, PRAG1, PRSS12, PTGS1, PTPRB, PVT1, PYGL, RAB17, RAB3B, RAPGEF5, RDH10, RGMA, RGS16, RGS2, RNF128, RNF182, RUNX1, S100A10, SCN9A, SDC1, SEL1L3, SEMA3E, SERPINE2, SGIP1, SH2D5, SHC4, SLC4A11, SLC8A3, SNAP25, SOX9, SPINT1, SPRY1, SPRY4, ST6GALNAC2, STC2, SYT12, SYTL1, TENT5C, TEX9, TFPI2, TGFA, TGFBI, THBS1, TLE1, TMEM158 (PMID 30031762)
- TMEM229B, TNC, TNFRSF10A, TNFRSF11B, TRIM22, TRIM9, TRPC4, VIM, VWCE, WSCD2, XRCC4, ZCCHC12 (PMID 30031762)
- ARHGEF1, ARHGEF17, CDK10, CLIP1, COQ8A, CSPG4, DHPS, FKBP8, G6PD, GADD45G, GP9, HUWE1, KHSRP, MFGE8, MRPS18A, OR12D2, P2RX2, PAX6, PITX1, POLD4, POMT2, PPT2, PRKACA, RBPMS, RHCG, SLIT3, SSH3, TIA1, TLX3, TRIM23, TRIM34 (PMID 16404146)
- MIR1292, MIR139, MIR140, MIR148A, MIR15A, MIR182, MIR183, MIR184, MIR187, MIR21, MIR212, MIR222, MIR24-1, MIR29A, MIR302D, MIR3065, MIR34A, MIR34C, MIR362, MIR424, MIR4423, MIR455, MIR486-1, MIR489, MIR542, MIR551B, MIR592, MIR708, SNORD116-13, SNORD64 (PMID 26842497)
- CHAD, COL1A2, COL4A3, COL4A4, COL4A5, CREB5, F2R, FN1, IRS1, ITGA4, ITGAV, ITGB3, ITGB4, LAMA2, LAMA3, LAMC1, PCK2, PDGFD, PIK3R2, PRKAA2, RBL2, SGK2, TEK, THBS3, TNXB (PMID 37062353)
- ABRA, ACE2, ANK1, AVPR1A, F11R, GLS2, GPNMB, KLF5, KRT19, LIF, MYOT, NQO1, NRG1, OXR1, PDK1, PDK4, PDLIM3, RGCC, SCN4B, SPATA18, THBS4, TPM1, TRPV1 (PMID 28940058)
- CASP1, CASP10, CASP6, CASP7, CASP8, CEBPB, CYC1, CYCS, FADD, HRAS, IL6, KAT2B, MAP2K4, MAPK1, MEF2A, NFKB1, PTPN13, SOS1, STAT1, STAT2, STAT3 (PMID 16001973)
- ABCB4, ATP6V0E1, CCN2, DEK, DNAJA1, HSPA8, MT1G, MT1L, MT2A, SOD1, TUBB, ZMYM2 (PMID 16579640)
- ATRX, CIB1, DDB1, DDB2, ERCC1, ERCC2, MCPH1, MLH1, POLH, PPM1D, PPP1R15A, XPC (PMID 36634904)
- CDKN1A, CES2, CHI3L1, EPHX1, FDXR, GADD45A, GDF15, ID3, TP53I3, XBP1 (PMID 15205334)
- BIRC2, BIRC6, BIRC7, BIRC8, DIABLO, NAIP, XIAP (PMID 17521628)
- CKS2, CRY1, CXCR4, ERO1B, H2BC14, IKBIP, SAT1 (PMID 38447685)
- HSP90AA1, HSPA5, HSPA9, HSPB1, HSPD1, SERPINH1, TRAP1 (PMID 17680992)
- AKT1, ATM, H2AX, RAD51, XRCC1 (PMID 34783124)
- APAF1, BAX, BCL2, BCL2L1, TP53 (PMID 15939500)
- BIRC3, BTG2, CD44, CDKN2A, TNFRSF10B (PMID 16705698)
- EPHA2, ESR2, FOS, VEGFA (PMID 16900372)
- GASK1B, LRPAP1, NEFL, RAD51C (PMID 25529476)
- SERPINE1, SPARC, TAGLN, TGM2 (PMID 15870702)
- BCL2L12, CASP3, CASP9 (PMID 15576332)
- CYP27B1, TP73, VDR (PMID 17716971)
- DUSP4, KCNJ2, PRKX (PMID 26537877)
- IGF2BP1, METTL4, TFRC (PMID 34648132)
- ABCA2, ABCA3 (PMID 16928819)
- ALOX12B, ALOX5 (PMID 30258081)
- AURKA, CLU (PMID 26320837)
- BBC3, ZMAT3 (PMID 16439685)
- CXCL8, KLF2 (PMID 18510171)
- CYP19A1, MIR132 (PMID 32505695)
- ESR1, PGR (PMID 19351845)
- GAD1, RELN (PMID 17065238)
- GPX1, SOD2 (PMID 15059885)
- MIR135B, MIR196B (PMID 27570640)
- PRKAR2B, TDRG1 (PMID 35524977)
- ABCB1 (PMID 16544145)
- ABCC1 (PMID 17852453)
- ABCG2 (PMID 18382425)
- BIRC5 (PMID 16086872)
- CCNE1 (PMID 25124555)
- CSTA (PMID 27825931)
- FAS (PMID 11779855)
- FASLG (PMID 15763944)
- FASN (PMID 17089011)
- GATA1 (PMID 17097070)
- GSTP1 (PMID 14623254)
- HES1 (PMID 29968951)
- HIF1A (PMID 32562081)
- HMOX1 (PMID 26260164)
- MDM2 (PMID 26317544)
- MIR638 (PMID 22048643)
- NLRP3 (PMID 24885895)
- NOS2 (PMID 15695394)
- PLAU (PMID 15557793)
- PMAIP1 (PMID 17653088)
- PRL (PMID 18681966)
- PTGS2 (PMID 15501994)
- RRM2B (PMID 21704725)
- S100A8 (PMID 21971985)
- SLC2A1 (PMID 16595493)
- TERT (PMID 18560228)
- TFAM (PMID 26781513)
- THBD (PMID 17172434)
- TLR2 (PMID 29959987)
- TMEM243 (PMID 15556294)
- TMPRSS2 (PMID 32808185)
- TNFSF10 (PMID 19106633)
- UGCG (PMID 18245173)
- WNT4 (PMID 23956100)

The compound affects the expression of mRNA:
- ABAT, ACOT2, ACTB, ACTC1, ADAM15, AEBP1, AHNAK2, ALDOC, ANO4, APCDD1, APOBEC3F, ASB2, ATG12, BCDIN3D, BDP1, BECN1, BIVM-ERCC5, BMP2, BMP5, BMP7, BORCS5, CACFD1, CACNA1G, CALD1, CALHM2, CAPZA2, CCDC80, CCZ1B, CD320, CDH6, CDK10, CDKN1C, CEP70, CISD1, CLGN, CLIC1, CNBP, COL21A1, COL6A1, COPG2, COX7A2, CPSF6, CRIP2, CSTF2, CTSA, CYBRD1, DCN, DDX19A, DDX41, DENND5B-AS1, DGCR6L, DGKA, DIPK1B, DNAJC21, DNMT3A, DPH7, DPM3, DTX3, DUSP10, DUSP4, ECI2, EEF1A2, EHD2, EZH2, F2R, FABP3, FASTKD1, FBN1, FBXL22, FEM1B, FH, FITM1, FKBP9P1, FLNA, FMOD, FN1, FSTL1, FUBP3, FXYD5, G6PD, GCC1, GOPC, GPR37, GRIP1, GTF2F2, GUCY1A2, GYG1, GYG2, H1-5, H2AC17, H2BC11, H3-5, H3C14, H3C15, HACD1, HAPLN3, HBS1L, HMGB2, HSPB7, IFNLR1, IL4R, INAFM2, INHA, INHBA, INTS6L, IQGAP3, ITGB1BP2, KCNQ1OT1, KIF21B, KLHL12, KMT2B, LAPTM4B, LAS1L, LGALS1, LIMK2, LINC00665, LIPG, LRRC32, LY6E, MACROH2A2, MAIP1, MAMDC2, MAN2B2, MANBAL, MARCHF2, MATN2, MBD3, MFAP4, MGST3, MIB2, MICA, MICAL2, MILR1, MIR4435-2HG, MMAB, MMP2, MPDZ, MPP7, MRPL58, MTHFD2, MTREX, MTRNR2L8, MYBPC2, MYH6, MYL3, MYL4, MT-ND3, MT-ND6, NDUFA2, NDUFS5 (PMID 29803840)
- NNMT, NPRL3, NPTX1, NUS1, OSBPL7, OST4, P2RX1, P2RX5, PAFAH1B3, PAMR1, PBRM1, PCBD1, PDGFRB, PEG10, PGBD1, PHB1, PLAT, PLBD1, PLEKHA7, PLK2, PMF1, POGLUT2, POPDC2, PPP1R18, PPT2, PRAF2, PRDX2, PREB, PRKAR2B, PROS1, PRRT3, PRSS12, PRUNE2, PSMC4, PSMC6, PTPMT1, RAB3IP, RAB9B, RABL2A, RASL12, RBAK, RBM8A, RBMX, RCN1, RHOBTB3, RNF213, RPUSD3, RRAD, RXRG, SCAMP1-AS1, SDE2, SDHC, SEC13, SERPINE1, SF1, SH3PXD2A, SHD, SHROOM3, SLC12A2, SLC16A3, SLC1A1, SLC22A3, SLC29A1, SLC2A14, SLC35D2, SLC39A13, SLC44A2, SLC4A3, SLC67A1, SMG1P7, SMIM7, SMPX, SNED1, SNHG32, SNORA49, SOCS6, SOD3, SPSB1, SSR3, ST3GAL6, STARD13, STARD3NL, STRAP, STRIP1, STX1A, SUPT16H, SYF2, TBC1D22A, TCEAL1, TGFBI, TGFBR2, THYN1, TIMM23B, TIMP1, TLK1, TMA7, TMEM168, TMEM50B, TMLHE, TNNT1, TNNT2, TPD52, TPM4, TRAPPC2L, TREM1, TRH, TRIM74, TRPV2, TRUB2, TSPAN13, TSPAN5, TTC39A, TTI2, TYRO3, UCHL1, UFC1, UGGT1, UNC13B, VIM, VIPR2, VOPP1, VPS18, VTI1B, WASHC1, XPC, YOD1, ZDBF2, ZMAT3, ZMYM3, ZNF175, ZNF286B, NOAZFP, ZNF544, ZNF589, ZYX, ZZZ3 (PMID 29803840)
- ABCA5, ABRA, ABTB2, C21orf91, CCDC60, CCDC90B, CD55, CDH8, CDKN1A, CDS1, CES2, DNAI3, DPYSL4, EDA2R, ETV5, FAS, FBXO32, GABRB2, GSTO1, H2BC21, H2BC4, H4C8, HCN2, HSPA4L, IRS2, ISCU, ITM2A, KCNJ2, KCNJ2-AS1, KITLG, KLLN, LACC1, MDM2, MFGE8, MFSD6, NDUFAF8, NTN4, OSBPL3, OSTM1, PHYH, PLXNA2, RNF144B, RPL23AP53, RPS27L, RRM2B, SESN1, SLC30A1, SLC44A5, SLCO4C1, SPATA18, STK17A, TM7SF3, TMTC1, TNFRSF10C, TP53I3 (PMID 25529476)
- ATF3, CCN2, CDK5R1, CPXM1, CRHBP, DCT, DPYSL3, EGR1, ELN, ELOA, EPYC, ERBB2, FBLN1, FOS, GEM, JUN, MCM4, MMP9, NR4A1, RAB21, RB1, RGS1, RGS16, RRM2, SPON1, THBS1 (PMID 15205334)
- BAD, BAX, BCL2, BTG1, CASP8, CASP9, CDKN1B, CTSB, FADD (PMID 16705698)
- CASP3, CYCS, H2AX, PARP1 (PMID 27780733)
- AKT2, MAP1LC3A, PTEN (PMID 26969377)
- BCL2L1 (PMID 31470548)
- SKP2 (PMID 17893511)
- TIGAR (PMID 38447685)
- TP53 (PMID 27825931)

The compound affects the expression of protein:
- ACADVL, ACO2, ACTA1, ACTB, ACTN2, AHNAK2, ALB, ANP32A, ANXA1, ATP5F1D, ATP5MC1, ATP5MK, ATP5PD, ATP5PO, BAG3, BCAM, BGN, CALM1, CALR, CANX, CAP1, CAPZA2, CCT7, CD59, CD81, CD99, CDH2, CISD1, CKAP4, CKB, CKMT2, CLTB, CNN1, COPS3, COQ9, COTL1, MT-CO2, COX5A, COX7C, COXFA4, CRIP2, CRYAB, CSE1L, CSRP1, CSRP2, CTSA, CTSB, CUTA, CYCS, DCTN2, DPP3, EEF1B2, EEF1D, EIF2B5, EIF4A1, ENO2, FAM162A, FHL1, FIS1, FLNA, FN1, FUBP1, FXYD1, GNAS, GOT2, GSTK1, GYG1, H2BC11, H2BC12, H4C1, HDGF, HNRNPA1, HNRNPA2B1, HNRNPC, HNRNPF, HRC, HSP90AA1, HSP90AB1, HSPA5, HSPB7, HSPE1, IMPA1, KHSRP, KRT1, KRT10, KRT18, KRT2, KRT8, KRT9, KTN1, LAMC1, LAMP1, LASP1, LGALS1, LPP, MACROH2A1, MAP1B, MATR3, MIF, MRPL12, MTHFD1, MXRA7, MYH10, MYH7, MYH9, MYL12A, MYL2, MYL3, MYL4, MYL6, MYL7, MYO1C, NACA, NAMPT, NAP1L1, NAP1L4, NASP, NDUFA10, NDUFA2, NDUFA5, NDUFA9, NDUFB3, NEXN, OGDH, P4HA1, P4HB, PEA15, PFN1, PGAM2, PHGDH, PLEC, PLN, PLP2, PPP3CC, PPP5C, PRDX4, PRKAG1, PRKAR1A, PRKAR2A, PRKCSH, PSMC1, PSMC4, RAD23B, RPL12, RPL13, RPL17, RPL18A, RPL23, RPL28, RPL3 (PMID 29385562)
- RPL34, RPL35A, RPL4, RPL6, RPL7A, RPL8, RPL9, RPLP2, RPS19, RPS25, RPS28, RRBP1, S100A11, S100A13, SET, SF3B3, SGTA, SH3GLB1, SLC25A4, SLC25A5, SNRPE, SOD1, SRP9, ST13, STIP1, STMN1, SUCLA2, SYNPO2L, TAGLN, TAGLN2, TGFBI, TMEM109, TMEM245, TMEM65, TNC, TNNC1, TNNI3, TNNT2, TP53I3, TPM1, TPM2, TPM4, TPT1, TUBB6, UBFD1, UCHL1, UQCR10, ZYX (PMID 29385562)
- CCNB1, CDKN1A, SKP2 (PMID 17893511)
- EGFR, MAPK1, MAPK3 (PMID 35218280)
- CCNA2, CDKN1B (PMID 16036217)
- MAP4, TP53 (PMID 12006519)
- E2F1 (PMID 25124555)
- F2 (PMID 12542493)
- GSR (PMID 16160061)
- MEN1 (PMID 22615588)
- RAD51 (PMID 17351394)
- XIAP (PMID 18071906)

The compound results in increased expression of protein:
- BAD, BCL2L11, CASP3, CASP8, CASP9 (PMID 25339540)
- MT-CO1, NFE2L1, PPARGC1A, SOD2, UCP2 (PMID 26781513)
- ATG12, ATG16L1, ATG5, ATG7 (PMID 31226464)
- BCL2L1, HIF1A, NFKB1, VEGFA (PMID 17912235)
- BECN1, DNM1L, PINK1, PRKN (PMID 29729358)
- APAF1, MAP1LC3B, MFF (PMID 37406984)
- IGF2BP1, METTL4, TFRC (PMID 34648132)
- ABCB1, PTGS2 (PMID 15501994)
- BAK1, BBC3 (PMID 20856197)
- CAT, SOD1 (PMID 8317554)
- CCNA2, E2F1 (PMID 22751436)
- CCNE1, SETD7 (PMID 25124555)
- MYD88, TLR2 (PMID 29959987)
- NPPA, NPPB (PMID 11466716)
- TNFRSF10A, TNFRSF10B (PMID 15897917)
- ABCC1 (PMID 15880572)
- ABCG2 (PMID 18382425)
- ARL6IP5 (PMID 16430862)
- BAX (PMID 17339365)
- BCL2 (PMID 15571967)
- BIRC2 (PMID 14666661)
- BIRC5 (PMID 16086872)

Compound: Doxorubicin (MeSH D004317)
